Candidate Homo sapiens genes, from OCR of the figure and alias matching: SCRIB, RHO, SAV1, MST1, AJUBA, ZYX, NF2, CDH1, MOB1B, MOB1A, PATJ, AMOT, LATS1, WBP2, HIPK2, PTPN14

Caption: Outline of a cell with nucleus and the Hippo pathway network. Hippo pathway components are shown in green when they promote YAP/TAZ activity or in red when they inhibit YAP/TAZ activity. Pointed and blunt arrowheads indicate activating and inhibitory interactions, respectively. Abbreviations: α-CAT (α-Catenin), AJUB (Ajuba), AMOT (Angiomotin), β-TRCP (β-transducing repeat containing protein), CK1 (Casein Kinase 1), CRB (Crumbs), E-CAD (E-cadherin), EX (Expanded), GPCR (G-protein coupled receptor), HIPK (Homeodomain interacting protein kinase), KIBRA (Kidney brain), LATS (Large tumor suppressor), LGL (Lethal giant larvae), MASK (Multiple ankyrin single KH), MER (Merlin), MOB (Mps one binder), MST (Mammalian sterile 20 like), PALS (Protein Associated with Lin-7), PATJ (Pals1-associated tight junction protein), PP2A (Protein phosphatase 2A), PTPN14 (Protein tyrosine phosphatase non-receptor type 14), RASSF (Ras associated factor), SAV (Salvador), SCRIB (Scribble), SIK (Salt inducible kinase), TAO (Thousand and one amino acid protein), TAZ (transcriptional coactivator with PDZ-binding motif), TEAD (TEA domain protein), VGL4 (Vestigial-like 4), WBP2 (WW domain binding protein 2), YAP (Yes associated protein), ZO (Zonula occludens), ZYX (Zyxin).
Paper: The two faces of Hippo: targeting the Hippo pathway for regenerative medicine and cancer treatment. Randy Johnson, et al. Nat Rev Drug Discov. ;13(1):63-79. PMC4167640, F2
Pathway figure: Two faces of Hippo: targeting the Hippo pathway for regenerative medicine and cancer treatment
